GBA1: pathway-derived functional interactions
Reactome functional interaction network. Organism: Homo sapiens.

GBA1 is acted on by [expression control] CTCF, ETS2, FOS, JUN.
GBA1 is functionally linked, without direction, to [same complex] PSAP.